dibenzo(aj)anthracene
Rattus norvegicus, Comparative Toxicogenomics Database, MeSH C041515

Dibenzo(aj)anthracene results in increased activity of protein:
- Ahr (PMID 28104439)

Dibenzo(aj)anthracene results in increased expression of protein:
- Cyp1a1 (PMID 28104439)

Interactions in context:
- dibenzo(aj)anthracene binds to and results in increased activity of AHR protein (PMID 11525907)
- dibenzo(aj)anthracene inhibits the reaction [Benzo(a)pyrene binds to AHR protein] (PMID 29471110)
